Cycloserine
Homo sapiens, Comparative Toxicogenomics Database, MeSH D003523

Interactions in context:
- Cycloserine inhibits the reaction [ABCB1 protein results in decreased susceptibility to Doxorubicin] (PMID 34915026)
- Cycloserine inhibits the reaction [Resveratrol results in increased expression of DDIT3 protein] (PMID 24264887)
- Cycloserine inhibits the reaction [Resveratrol results in increased cleavage of PARP1 protein] (PMID 24264887)
